trans-10,cis-12-conjugated linoleic acid
Rattus norvegicus, Comparative Toxicogenomics Database, MeSH C496197

Trans-10,cis-12-conjugated linoleic acid affects the localization of protein:
- Bax, Cycs (PMID 16005259)

Trans-10,cis-12-conjugated linoleic acid results in increased activity of protein:
- Casp3, Casp9 (PMID 16005259)

Trans-10,cis-12-conjugated linoleic acid results in increased cleavage of protein:
- Bid (PMID 16005259)

Interactions in context:
- [trans-10,cis-12-conjugated linoleic acid co-treated with cis-9, trans-11-conjugated linoleic acid] results in increased expression of ADIPOR1 mRNA (PMID 17408517)
- [trans-10,cis-12-conjugated linoleic acid co-treated with cis-9, trans-11-conjugated linoleic acid] results in increased expression of ADIPOR2 mRNA (PMID 17408517)
- [trans-10,cis-12-conjugated linoleic acid co-treated with cis-9, trans-11-conjugated linoleic acid] results in increased activity of CYCS protein (PMID 17408517)
- [trans-10,cis-12-conjugated linoleic acid co-treated with cis-9, trans-11-conjugated linoleic acid] results in increased activity of GSR protein (PMID 17408517)
- [trans-10,cis-12-conjugated linoleic acid co-treated with cis-9, trans-11-conjugated linoleic acid] results in decreased phosphorylation of IRS1 protein (PMID 17408517)
- [cis-9, trans-11-conjugated linoleic acid co-treated with trans-10,cis-12-conjugated linoleic acid] results in increased phosphorylation of and results in increased activity of MAP2K1 protein (PMID 17869086)
- [cis-9, trans-11-conjugated linoleic acid co-treated with trans-10,cis-12-conjugated linoleic acid] results in increased phosphorylation of and results in increased activity of MAP2K3 protein (PMID 17869086)
- [trans-10,cis-12-conjugated linoleic acid co-treated with cis-9, trans-11-conjugated linoleic acid] results in increased expression of PPARA mRNA (PMID 17408517)
- [trans-10,cis-12-conjugated linoleic acid co-treated with cis-9, trans-11-conjugated linoleic acid] results in increased expression of PPARA protein (PMID 17408517)
- [trans-10,cis-12-conjugated linoleic acid co-treated with cis-9, trans-11-conjugated linoleic acid] results in increased activity of SOD2 protein (PMID 17408517)
